# acetyl CoA:N6-hydroxylysine acetyl transferase
KEGG ortholog K03896
Symbol: iucB
EC: 2.3.1.102

Reactions catalysed
Acetyl-CoA + N6-Hydroxy-L-lysine <=> CoA + N6-Acetyl-N6-hydroxy-L-lysine (R03168)

Pathways
Biosynthesis of various siderophores (map00975)
Metabolic pathways (map01100)
Biosynthesis of secondary metabolites (map01110)
Microbial metabolism in diverse environments (map01120)

Modules
Aerobactin biosynthesis, lysine => aerobactin (M00918)

Functional classification
Enzymes > 2. Transferases > 2.3  Acyltransferases > 2.3.1  Transferring groups other than aminoacyl groups > 2.3.1.102  N6-hydroxylysine N-acetyltransferase

Cross-references
GO: 0050133

References
Martinez JL et al. The organization of intercistronic regions of the aerobactin operon of pColV-K30 may account for the differential expression of the iucABCD iutA genes. J Mol Biol 238:288-93 (1994) PMID:8003107
